ModelSEED biochemistry: reactions without an EC number (Secondary Database) (part 15 of 15)

2686 reactions.

rxn30309 | 2,5-Diamino-6-hydroxy-4-(5-phosphoribosylamino)-pyrimidine | H2O + 2,5-Diamino-6-(5'-phosphoribosylamino)-4-pyrimidineone <=> NH3 + 5-Amino-6--5-phosphoribosylaminouracil | BiGG DHPPDADHPPDA2
rxn30315 | GTP 7,8-8,9-dihydrolase (pyrophosphate-forming) | 3 H2O + GTP <=> PPi + Formate + H+ + 2,5-Diamino-6-(5'-phosphoribosylamino)-4-pyrimidineone | BiGG GTPCII
rxn30316 | (R)-2-Methyl-3-oxopropanoyl-CoA CoA-carbonylmutase | (R)-2-Methyl-3-oxopropanoyl-CoA <=> H+ + Succinyl-CoA | BiGG MMM2r
rxn30319 | Propanoyl-CoA:carbon-dioxide ligase (ADP-forming) | ATP + Propionyl-CoA + H2CO3 <=> ADP + Phosphate + (S)-2-Methyl-3-oxopropanoyl-CoA | BiGG PPCOAC
rxn30322 | undecaprenyl-diphosphate synthase | Isopentenyldiphosphate + all-trans-Decaprenyl diphosphate => PPi + Bactoprenyl diphosphate | BiGG UDPDPS
rxn30323 | undecaprenyl-diphosphate synthase | Isopentenyldiphosphate + (E,E,E,E,E,E,E,Z,Z) Decaprenyl diphosphate <=> PPi + H+ + Bactoprenyl diphosphate | BiGG UDPDPS2
rxn30343 | aldehyde dehydrogenase (isobutyl alcohol, NAD), mitochondrial | NADH + H+ + 2-methylpropanal <=> NAD + Isobutyl alcohol | BiGG ALCD23xi, ALCD23xim; also called aldehyde dehydrogenase (isobutyl alcohol, NAD); obsolete duplicate of rxn13224
rxn30358 | Ceramide-1 synthase (24C) | Sphinganine + tetracosanoyl-CoA  (n-C24:0CoA) <=> CoA + H+ + Ceramide-1 Sphinganine:n-C24:0) | BiGG CERS124
rxn30359 | Ceramide-1 synthase (26C) | Sphinganine + Hexacosanoyl-CoA <=> CoA + 2 H+ + Ceramide-1 Sphinganine:n-C26:0) | BiGG CERASE126er, CERS126, CERS126er; also called alkaline ceramidase (ceramide-1); obsolete duplicate of rxn09606
rxn30360 | Ceramide-2 synthase (26C) | Phytosphingosine + Hexacosanoyl-CoA <=> CoA + 2 H+ + Ceramide-2 Phytosphingosine:n-C26:0) | BiGG CERASE226er, CERS226, CERS226er; also called alkaline ceramidase (ceramide-2); obsolete duplicate of rxn09602
rxn30365 | CDP-Diacylglycerol synthetase, yeast-specific, mitochondrial | CTP + H+ + 0.01 Phosphatidate, yeast-specific <=> PPi + 0.01 cdpdag_BS | BiGG DASYNm_SC; also called CDP-Diacylglycerol synthetase, yeast-specific; not balanced as written (CPDFORMERROR)
rxn30374 | ergosterol ester hydrolase, yeast-specific (extracellular) | H2O + 0.01 ergosterol-ester <=> H+ + 0.02 Palmitate + 0.03 ocdca + 0.01 Ergosterol + 0.015 Myristic acid + 0.655 hexadecenoate + 0.01 hexacosanoate + 0.27 octadecenoate | BiGG ERGSTESTH_SC, ERGSTESTH_SCe; also called ergosterol ester hydrolase, yeast-specific; not balanced as written (MI:C:16.660/H:29.500/O:0.990/R:-0.010); obsolete duplicate of rxn13258
rxn30404 | lanosterol ester hydrolase, yeast-specific (extracellular) | H2O + 0.01 lanosterol ester, yeast-specific <=> H+ + 0.02 Palmitate + 0.03 ocdca + 0.01 Lanosterol + 0.015 Myristic acid + 0.655 hexadecenoate + 0.01 hexacosanoate + 0.27 octadecenoate | BiGG LANOSTESTH_SC, LANOSTESTH_SCe; also called lanosterol ester hydrolase, yeast-specific; obsolete duplicate of rxn13336
rxn30421 | phospholipase B (phosphatidylcholine), yeast-specific (extracellular) | H2O + 0.005 Lecithin <=> H+ + 0.27 Palmitate + 0.5 Glycerophosphocholine + 0.05 ocdca + 0.02 Decanoate + 0.06 ddca + 0.1 Myristic acid + 0.17 hexadecenoate + 0.24 octadecenoate + 0.09 octadecynoate | BiGG PLBPC_SCe; also called phospholipase B (phosphatidylcholine), yeast-specific; not balanced as written (MI:C:20.150/H:39.130/N:0.495/O:3.960/P:0.495/R:-0.010)
rxn30425 | phosphatidylserine decarboxylase, yeast-specific, mitochondrial | H+ + 0.01 ps_BS <=> CO2 + 0.01 psetha_BS | BiGG PSERDm_SC, PSERDv_SC; also called phosphatidylserine decarboxylase, yeast-specific; not balanced as written (CPDFORMERROR)
rxn30427 | peroxisomal acyl-CoA thioesterase | H2O + tetracosanoyl-CoA  (n-C24:0CoA) <=> CoA + H+ + tetracosanoate | BiGG PTE12x; also called acyl-CoA thioesterase
rxn30449 | zymosterol ester hydrolase, yeast-specific (extracellular) | H2O + 0.01 zymosterol ester, yeast-specific <=> H+ + 0.02 Palmitate + 0.03 ocdca + 0.01 Zymosterol + 0.015 Myristic acid + 0.655 hexadecenoate + 0.01 hexacosanoate + 0.27 octadecenoate | BiGG ZYMSTESTH_SC, ZYMSTESTH_SCe; also called zymosterol ester hydrolase, yeast-specific; obsolete duplicate of rxn13417
rxn30454 | L-Ala-D/L-Glu epimerase | ala-L-glu-L <=> ala-L-glu-D | BiGG ALAGLUEP; not balanced as written (CPDFORMERROR)
rxn30458 | Fatty acid biosynthesis (n-C18:2) | 14 NADPH + 13 H+ + Acetoacetyl-ACP + 7 Malonyl-acyl-carrierprotein- <=> 8 H2O + 14 NADP + 7 CO2 + 7 ACP + Octadecynoyl-ACP | BiGG C182SN; not balanced as written (CI:2)
rxn30459 | Fatty acid biosynthesis (n-C18:4) | 12 NADPH + 19 H+ + Acetoacetyl-ACP + 7 Malonyl-acyl-carrierprotein- <=> 8 H2O + 12 NADP + 7 CO2 + 7 ACP + Octadecatetraenoyl-ACP (n-C18:4ACP) | BiGG C184SN; not balanced as written (CPDFORMERROR)
rxn30462 | CDP-Diacylglycerol pyrophostatase (S. typhimurium) | H2O + 0.02 CDP diacylglycerol (S. typhimurium) <=> CMP + 2 H+ + 0.02 Phosphatidate (S. typhimurium) | BiGG CDAPPA2_ST; not balanced as written (CPDFORMERROR)
rxn30463 | CDP-abequose synthase | NADH + H+ + CDP-4-dehydro-3,6-dideoxy-D-glucose <=> NAD + CDP-abequose | dG'0 -2.2 +/- 0.4 kcal/mol (eQuilibrator); BiGG CDPABEQS
rxn30468 | Cardiolipin Synthase (S. typhimurium) | 0.04 Phosphatidylglycerol (S. typhimurium) <=> Glycerol + 0.02 Cardiolipin (S. typhimurium) | BiGG CLPNS2_ST; not balanced as written (CPDFORMERROR)
rxn30469 | cob(I)yrinic acid a,c-diamide adenosyltransferase | H2O + ATP + 0.5 NADH + H+ + Cob(I)yrinate diamide <=> 0.5 NAD + Phosphate + PPi + Adenosyl cobyrinate diamide | BiGG CO1DAMAT; not balanced as written (MI:-:-6/H:0.500|CI:2.500)
rxn30472 | Copper oxidase | O2 + 4 H+ + 4 Copper +1 <=> 2 H2O + 4 Cu2+ | BiGG CUOX; not balanced as written (CPDFORMERROR)
rxn30475 | Diacylglycerol kinase (S. typhimurium) | ATP + 0.02 1,2 diacylglycerol (S. typhimurium) <=> ADP + H+ + 0.02 Phosphatidate (S. typhimurium) | BiGG DAGK2_ST; not balanced as written (CPDFORMERROR)
rxn30476 | CDP-Diacylglycerol synthetase (S. typhimurium) | CTP + H+ + 0.02 Phosphatidate (S. typhimurium) <=> PPi + 0.02 CDP diacylglycerol (S. typhimurium) | BiGG DASYN2_ST; not balanced as written (CPDFORMERROR)
rxn30478 | Fatty acid oxidation (Dodecanoate, Lauric Acid, C12:0) | 5 H2O + ATP + 5 NAD + 6 CoA + 5 FAD + ddca <=> 5 NADH + PPi + AMP + 6 Acetyl-CoA + 5 H+ + 5 FADH2 | BiGG FAO8
rxn30479 | Fatty acid oxidation (Tricecanoate, C13:0) | 5 H2O + ATP + 5 NAD + 6 CoA + 5 FAD + Tridecanoate <=> 5 NADH + PPi + AMP + 5 Acetyl-CoA + 5 H+ + Propionyl-CoA + 5 FADH2 | BiGG FAO9
rxn30488 | Ketoinositol reductase | NADP + L-Inositol <=> NADPH + H+ + 2-Inosose | dG'0 2.0 +/- 0.5 kcal/mol (eQuilibrator); BiGG INOSR
rxn30489 | Lysophospholipase L (acyl-glycerophosphoglycerol) | H2O + 0.02 acyl-glycerolphosphoglycerol (S. typhimurium) <=> H+ + 0.69 Palmitate + 0.02 ocdca + Glycerophosphoglycerol + 0.13 Myristic acid + 0.04 hexadecenoate + 0.03 octadecenoate + 0.03 octadecynoate + 0.06 Octadecatetraenoic acid (n-C18:4) | BiGG LPLIPA1_ST2; not balanced as written (CPDFORMERROR)
rxn30490 | Lysophospholipase L (acyl-glycerophosphoethanolamine) | H2O + 0.02 acyl-glycerophosphoethanolamine (S. typhimurium) <=> H+ + 0.69 Palmitate + Glycerophosphoethanolamine + 0.02 ocdca + 0.13 Myristic acid + 0.04 hexadecenoate + 0.03 octadecenoate + 0.03 octadecynoate + 0.06 Octadecatetraenoic acid (n-C18:4) | BiGG LPLIPA2_ST2; not balanced as written (CPDFORMERROR)
rxn30492 | Lipopolysaccharide core biosynthesis for Salmonella typhimurium | 2 ATP + 2 UDP-glucose + UDP-N-acetylglucosamine + 2 UDP-galactose + kdo2-lipid a + 3 ADP-L-glycero-D-manno-heptose + undecaprenyl phosphate-4-amino-4-deoxy-L-arabinose + 0.04 Phosphatidylethanolamine (S. typhimurium) <=> 5 ADP + 5 UDP + 9 H+ + di-trans,poly-cis-Undecaprenyl phosphate + 0.04 1,2 diacylglycerol (S. typhimurium) + lipopolysaccharide core in salmonella | BiGG LPSSYN_ST3; not balanced as written (CPDFORMERROR)
rxn30494 | Murein peptide amidase A | H2O + L-Ala-?-D-Glu-diaminopimelate <=> meso-2,6-Diaminopimelate + ala-L-glu-D | BiGG MURPEPA; not balanced as written (CPDFORMERROR)
rxn30499 | nitrosolylation of glutathione | GSH + NO => H+ + GSNO | BiGG NITGTHN; not balanced as written (CI:1)
rxn30505 | O-antigen Acetyl-Transferase | Acetyl-CoA + Undecaprenyl diphosphate galactose-rhamnose-mannose-abequose <=> CoA + Undecaprenyl diphosphate galactose-rhamnose-mannose-abequose-acetyl | BiGG OACT; not balanced as written (CPDFORMERROR)
rxn30510 | Phosphatidate phosphatase (S. typhimurium) | H2O + 0.02 Phosphatidate (S. typhimurium) <=> Phosphate + 0.02 1,2 diacylglycerol (S. typhimurium) | BiGG PAPA2_ST; not balanced as written (CPDFORMERROR)
rxn30511 | Phosphatidic acid synthase (Salmonella) | Glycerol-3-phosphate + 0.08 Hexadecenoyl-ACP + 0.04 Octadecanoyl-ACP + 0.06 Octadecynoyl-ACP + 1.38 Palmitoyl-ACP + 0.26 Myristoyl-ACPs + 0.06 cis-octadec-11-enoyl-[acyl-carrier protein] + 0.12 Octadecatetraenoyl-ACP (n-C18:4ACP) <=> 2 ACP + 0.02 Phosphatidate (S. typhimurium) | BiGG PASYN_ST4; not balanced as written (CPDFORMERROR)
rxn30514 | pyruvate flavodoxin oxidoreducatse | CoA + Pyruvate + H+ + flavodoxin (oxidized) <=> CO2 + Acetyl-CoA + flavodoxin (reduced) | BiGG PFOR
rxn30515 | Phosphatidylglycerol phosphate phosphatase (Ecoli) | H2O + 0.02 Phosphatidylglycerophosphate (S. typhimurium) <=> Phosphate + 0.02 Phosphatidylglycerol (S. typhimurium) | BiGG PGPP2_ST; not balanced as written (CPDFORMERROR)
rxn30516 | Phosphatidylglycerol synthase (S. typhimurium) | Glycerol-3-phosphate + 0.02 CDP diacylglycerol (S. typhimurium) <=> CMP + H+ + 0.02 Phosphatidylglycerophosphate (S. typhimurium) | BiGG PGSA2_ST; not balanced as written (CPDFORMERROR)
rxn30517 | Phospholipase A (phosphatidylglycerol) | H2O + 0.02 Phosphatidylglycerol (S. typhimurium) <=> H+ + 0.69 Palmitate + 0.02 ocdca + 0.13 Myristic acid + 0.04 hexadecenoate + 0.03 octadecenoate + 0.03 octadecynoate + 0.02 acyl-glycerolphosphoglycerol (S. typhimurium) + 0.06 Octadecatetraenoic acid (n-C18:4) | BiGG PLIPA1_ST2; not balanced as written (CPDFORMERROR)
rxn30518 | Phospholipase A (phosphatidylethanolamine) | H2O + 0.02 Phosphatidylethanolamine (S. typhimurium) <=> H+ + 0.69 Palmitate + 0.02 ocdca + 0.13 Myristic acid + 0.04 hexadecenoate + 0.03 octadecenoate + 0.03 octadecynoate + 0.02 acyl-glycerophosphoethanolamine (S. typhimurium) + 0.06 Octadecatetraenoic acid (n-C18:4) | BiGG PLIPA2_ST2; not balanced as written (CPDFORMERROR)
rxn30519 | Peptidoglycan subunit synthesis | GlcNAc-(1->4)-MurNAc-pentapeptide-diphosphoundecaprenol <=> H+ + Bactoprenyl diphosphate + peptidoglycan subunit of Salmonella | BiGG PPTGS_ST; not balanced as written (CPDFORMERROR)
rxn30520 | Phosphatidylserine decarboxylase (S. typhimurium) | H+ + 0.02 Phosphatidylserine (S. typhimurium) <=> CO2 + 0.02 Phosphatidylethanolamine (S. typhimurium) | BiGG PSD2_ST; not balanced as written (CPDFORMERROR)
rxn30521 | Phosphatidylserine syntase (S. typhimurium) | L-Serine + 0.02 CDP diacylglycerol (S. typhimurium) <=> CMP + H+ + 0.02 Phosphatidylserine (S. typhimurium) | BiGG PSSA2_ST; not balanced as written (CPDFORMERROR)
rxn30535 | Abequosyl transferase | CDP-abequose + Undecaprenyl diphosphate galactose-rhamnose-mannose <=> H+ + CDP + Undecaprenyl diphosphate galactose-rhamnose-mannose-abequose | BiGG UDCPAT; not balanced as written (CPDFORMERROR)
rxn30536 | undecaprenol-phosphate galactosephosphotransferase | UDP-galactose + di-trans,poly-cis-Undecaprenyl phosphate <=> UMP + Undecaprenyl diphosphate galactose | BiGG UDCPGT; not balanced as written (CPDFORMERROR)
rxn30537 | mannosyl transferase | GDP-mannose + Undecaprenyl diphosphate galactose-rhamnose <=> GDP + H+ + Undecaprenyl diphosphate galactose-rhamnose-mannose | BiGG UDCPMT; not balanced as written (CPDFORMERROR)
rxn30538 | rhamnosyl transferase | dTDP-rhamnose + Undecaprenyl diphosphate galactose <=> H+ + dTDP + Undecaprenyl diphosphate galactose-rhamnose | BiGG UDCPRT; not balanced as written (CPDFORMERROR)
rxn30539 | Undecaprenyl phosphate 4-amino-4-deoxy L-arabinose synthase | UDP-L-Ara4N + di-trans,poly-cis-Undecaprenyl phosphate <=> UDP + undecaprenyl phosphate-4-amino-4-deoxy-L-arabinose | BiGG UDPARAT
rxn30542 | [acyl-carrier-protein] phosphodiesterase | H2O + ACP <=> 2 H+ + Phosphopantetheine + apoprotein [acyl carrier protein] | BiGG ACPSc, ACPpds; not balanced as written (CI:2)
rxn30545 | undecaprenol kinase (reversible) | ATP + Undecaprenol => ADP + H+ + di-trans,poly-cis-Undecaprenyl phosphate | BiGG UDCPKr; not balanced as written (MI:C:-1/H:-2/O:1)
rxn30741 | O-SUCCINYLBENZOATE-COA-SYN-RXN | (1S,6R)-2-succinyl-6-hydroxy-2,4-cyclohexadiene-1-carboxylate => H2O + Succinylbenzoate | BiGG SUCBZS; also called O-succinylbenzoate-CoA synthase; obsolete duplicate of rxn30062
rxn31012 | RXN1F-88 | O2 + Chlorophyll a => H2O + H+ + Chlorophyll b | also called Chlorophyll a Oxygenase; obsolete duplicate of rxn28813, rxn34025
rxn31781 | - | 2 H2O + ATP + NAD + CoA + FAD + Melilotate <=> NADH + PPi + AMP + Acetyl-CoA + 2 H+ + SALC + FADH2 | obsolete duplicate of rxn03826, rxn31985
rxn31905 | RXNQT-4225 | O2 + Hexadecanol => H2O2 + Hexadecanal
rxn31985 | - | 2 H2O + ATP + NAD + CoA + FAD + Melilotate <=> NADH + PPi + AMP + Acetyl-CoA + 2 H+ + SALC + FADH2 | obsolete duplicate of rxn03826, rxn31781
rxn33531 | RXN-1407 | Glycerol-3-phosphate + indol => 2 H+ + Indoleglycerol phosphate | not balanced as written (CI:-2); obsolete duplicate of rxn28251
rxn33609 | GLUTARYL-COA-DEHYDROG-RXN | FADH2 + Glutaconyl-1-CoA => FAD + Glutaryl-CoA | also called glutaryl-coa dehydrogenase; obsolete duplicate of rxn12264
rxn34025 | Chlorophyll a Oxygenase | O2 + Chlorophyll a => H2O + H+ + Chlorophyll b | obsolete duplicate of rxn28813, rxn31012
rxn34189 | acetaldehyde-CoA dehydrogenase | 2 NADH + Acetyl-CoA + 2 H+ <=> 2 NAD + CoA + Ethanol | dG'0 -3.7 +/- 0.5 kcal/mol (eQuilibrator); BiGG ADHEr; also called Acetaldehyde dehydrogenase; obsolete duplicate of rxn10139
rxn34570 | L-Ornithine:2-oxo-acid aminotransferase | 2-Oxoglutarate + Ornithine <=> L-Glutamate + L-Glutamate5-semialdehyde | dG'0 0.3 +/- 0.5 kcal/mol (eQuilibrator); BiGG CAR2, ORNTA; also called Ornithine aminotransferase; obsolete duplicate of rxn30091
rxn34578 | Histidine dipeptidase | H2O + L-Carnosine <=> beta-Alanine + L-Histidine | BiGG NBAHH; also called Nalpha-(beta-alanyl)-L-histidine hydrolase; obsolete duplicate of rxn10579
rxn35388 | coproporphyrinogen III oxidase (O2 required) | 2 O2 + 2 H+ + CoproporphyrinogenIII => 2 CO2 + 2 H2O2 + ProtoporphyrinogenIX | also called coproporphyrinogen oxidase; obsolete duplicate of rxn12220
rxn35396 | heme a synthase (mitochondria) | H2O + hemeO <=> 4 H+ + hemeA | BiGG HEMEAS; also called Heme A synthase; heme a synthase; not balanced as written (CI:4); obsolete duplicate of rxn12825
rxn35404 | precorrin 2 dehydrogenase | NADP + Precorrin 2 <=> NADPH + 2 H+ + Sirohydrochlorin | BiGG SHCHD; also called sirohydrochlorin dehydrogenase; obsolete duplicate of rxn13395
rxn35471 | 5-Amino-6-(1-D-ribitylamino)uracil synthase | H2O + 5-Amino-6--5-phosphoribitylaminouracil <=> Phosphate + 4-(1-D-Ribitylamino)-5-aminouracil | BiGG PMDPHT; also called pyrimidine phosphatase; obsolete duplicate of rxn30054
rxn37657 | 1,4-beta-D-xylan synthase | UDP-xylose + 14-BETA-D-XYLANS <=> UDP + (1, 4-beta-D-xylan)n | not balanced as written (CPDFORMERROR)
rxn37732 | phenylacetaldoxime hydrolase | NH3 + H2O2 + alpha-Tolualdehyde => 2 H2O + H+ + (Z)-Phenylacetaldehyde oxime
rxn37743 | RXN-13645.c | H+ + Acceptor + carlactone carboxylate <=> Donor-H2 + (+)-5-deoxystrigol | not balanced as written (CPDFORMERROR)
rxn37769 | alcohol oxidase | O2 + 1-docosanol => H2O2 + docosanal | also called alcohol:oxygen oxidoreductase; ethanol oxidase
rxn37770 | alcohol oxidase | O2 + 1-dotriacontanol => H2O2 + dotriacontanal | also called alcohol:oxygen oxidoreductase; ethanol oxidase
rxn37771 | alcohol oxidase | O2 + 1-Hexacosanol => H2O2 + hexacosanal | also called alcohol:oxygen oxidoreductase; ethanol oxidase
rxn37772 | alcohol oxidase | O2 + Octacosanol => H2O2 + octacosanal | also called alcohol:oxygen oxidoreductase; ethanol oxidase
rxn37773 | alcohol oxidase | O2 + 1-tetracosanol => H2O2 + tetracosanal | also called alcohol:oxygen oxidoreductase; ethanol oxidase
rxn37774 | alcohol oxidase | O2 + 1-tetratriacontanol => H2O2 + tetratriacontanal | also called alcohol:oxygen oxidoreductase; ethanol oxidase
rxn37775 | alcohol oxidase | O2 + 1-Triacontanol => H2O2 + triacontanal | also called alcohol:oxygen oxidoreductase; ethanol oxidase
rxn37784 | RXN-6883.c.araexp.CPD-9956_Oxidized-Ferroproteins_Reduced-Ferroproteins_UBIQUINONE-8 | Ubiquinol-8 + Oxidized-Ferroproteins <=> 2 H+ + Ubiquinone-8 + Reduced-Ferroproteins | not balanced as written (CK|CI:2)
rxn37810 | RXN0-306.c | 2 GSH + H+ + Arsenate => H2O + Oxidized glutathione + Arsenite | dG'0 -44.5 +/- 1.6 kcal/mol (dGPredictor); BiGG ARSRD2, ASR; also called arsenate reductase; obsolete duplicate of rxn08171
rxn37812 | RXN0-5218.c | General-rRNA-Substrates <=> Pseudouridine-containing-rRNAs | not balanced as written (CPDFORMERROR)
rxn37819 | RXN1F-404.c | 99-DI-CIS-ZETA-CAROTENE <=> 2 H+ + 799-TRI-CIS-NEUROSPORENE | not balanced as written (CI:2)
rxn37820 | RXN1F-434.c | 799-TRI-CIS-NEUROSPORENE <=> 2 H+ + 7997-TETRA-CIS-LYCOPENE | not balanced as written (CI:2)
rxn37821 | RXN1F-467.c | 7997-TETRA-CIS-LYCOPENE <=> Lycopene | obsolete duplicate of rxn28810
rxn37830 | RXNQT-4182.c | Squalene 2,3-oxide <=> beta-seco-amyrin
rxn37831 | RXNQT-4183.c | Squalene 2,3-oxide <=> alpha-seco-amyrin
rxn37832 | RXNQT-4195.c | docosane <=> 1-docosanol | not balanced as written (MI:O:1)
rxn37833 | RXNQT-4196.c | 2H-1-benzopyran-2-one, 6-(beta-D-glucopyranosyloxy)-7-hydroxy- <=> 1-eicosanol | not balanced as written (MI:O:1)
rxn37834 | RXNQT-4197.c | Nonacosane => 1-nonacosanol | not balanced as written (MI:O:1)
rxn37835 | RXNQT-4198.c | C18-n-Alkane <=> 1-octadecanol | not balanced as written (MI:O:1)
rxn37836 | RXNQT-4199.c | n-pentatriacontane <=> 1-pentatriacontanol | not balanced as written (MI:O:1)
rxn37837 | RXNQT-4200.c | n-tetradecane <=> 1-tetradecanol | not balanced as written (MI:O:1)
rxn37838 | RXNQT-4201.c | n-triacontane => 1-Triacontanol | not balanced as written (MI:O:1)
rxn37839 | RXNQT-4202.c | Tritriacontane => 1-tritriacontanol | not balanced as written (MI:O:1)
rxn37840 | RXNQT-4225.c | O2 + Hexadecanol => H2O2 + Hexadecanal | obsolete duplicate of rxn31905
rxn37841 | RXNQT-4228.c | tricosanoate <=> 23-hydroxytricosanoate | not balanced as written (MI:H:1/O:1|CI:1)
rxn37842 | RXNQT-4229.c | hexacosanoate => 26-hydroxyhexacosanoate | not balanced as written (MI:O:1)
rxn37843 | RXNQT-4230.c | pentacosanoate <=> 25-hydroxypentacosanoate | not balanced as written (MI:H:1/O:1|CI:1)
rxn37844 | RXNQT-4232.c | H+ + tetradecanal <=> CO + Tridecane
rxn37845 | RXNQT-4233.c | Docosanoate => 22-Hydroxydocosanoate | not balanced as written (MI:O:1)
rxn37846 | RXNQT-4234.c | H+ + docosanal <=> CO + heneicosane
rxn37847 | RXNQT-4235.c | H+ + eicosanal <=> CO + n-nonadecane
rxn37848 | RXNQT-4264.c | UDP-galactose + 1,2-(9Z,12Z-octadecadienoyl)-3-O-beta-D-galactosyl-sn-glycerol <=> UDP + H+ + 1,2-(9Z,12Z-octadecadienoyl)-3-O-[alpha-D-galactosyl-(1->6)-O-beta-D-galactosyl]-sn-glycerol | dG'0 -2.4 +/- 0.6 kcal/mol (eQuilibrator)
rxn37849 | RXNQT-4265.c | UDP-galactose + 1-(9Z,12Z-octadecadienoyl)-2-(9Z,12Z,15Z-octadecatrienoyl)-3-O-beta-D-galactosyl-sn-glycerol <=> UDP + H+ + 1-(9Z,12Z-octadecenoyl)-2-(9Z,12Z,15Z-octadecatrienoyl)-3-O-[alpha-D-galactosyl-(1->6)-O-beta-D-galactosyl]-sn-glycerol | dG'0 -2.4 +/- 0.6 kcal/mol (eQuilibrator)
rxn37850 | RXNQT-4266.c | UDP-galactose + 1-18:3-2-18:2-monogalactosyldiacylglycerol <=> UDP + H+ + 1-18:3-2-18:2-digalactosyldiacylglycerol | dG'0 -2.4 +/- 0.6 kcal/mol (eQuilibrator)
rxn37851 | RXNQT-4267.c | UDP-galactose + 1,2-(9Z,12Z,15Z-octadecatrienoyl)-3-O-beta-D-galactosyl-sn-glycerol <=> UDP + H+ + 1,2-(9Z,12Z,15Z-octadecatrienoyl)-3-O-[alpha-D-galactosyl-(1->6)-O-beta-D-galactosyl]-sn-glycerol | dG'0 -2.4 +/- 0.6 kcal/mol (eQuilibrator)
rxn37852 | RXNQT-4284.c | L-Serine + 1-(9Z,12Z-octadecadienoyl)-2-(9Z,12Z,15Z-octadecatrienoyl)-sn-glycero-3-phosphoethanolamine <=> Aminoethanol + 1-(9Z,12Z-octadecadienoyl)-2-(9Z,12Z,15Z-octadecatrienoyl)-sn-glycero-3-phosphoserine
rxn37853 | L-serine-phosphatidylethanolamine phosphatidyltransferase | L-Serine + 1-22:0-2-18:2-phosphatidylethanolamine <=> Aminoethanol + 1-22:0-2-18:2-phosphatidylserine | also called L-1-phosphatidylethanolamine:L-serine phosphatidyltransferase; PTDSS2 (gene name); phosphatidylserine synthase 2; serine-exchange enzyme II
rxn37855 | Salicylaldehyde dehydrogenase | H2O + NADP + Salicylaldehyde => NADPH + 2 H+ + SALC | dG'0 -8.5 +/- 0.4 kcal/mol (eQuilibrator)
rxn37856 | RXNQT-4381.c | Chlorophyll a <=> H+ + chlorophyll a'
rxn38478 | RXN-9462.e | UDP-galactose + Xyloglucans-Xylose <=> UDP + Xyloglucans-Galactose | not balanced as written (CPDFORMERROR)
rxn38695 | RXNBWI-17.d | NADP => ATP + NAD | not balanced as written (MI:C:-10/H:-13/N:-5/O:-10/P:-2|CI:2)
rxn38698 | RXNBWI-26.c | GSH + Pantethine => Oxidized glutathione + Pantetheine | not balanced as written (MI:C:-1/H:-6/N:1/O:2|CI:-1)
rxn38703 | RXNQT-4300.d | Nicotinamide + 2-carboxylate-4-methyl-5-beta-(ethyl adenosine 5-diphosphate) thiazole => NAD + Glycine + L-Cysteine | not balanced as written (MI:C:-3/H:-13/N:-1/O:-5|CI:-2)
rxn38846 | lactate oxidation | L-Lactate + VITAMIN_K_2 <=> Pyruvate + Menaquinol 8
rxn38847 | lactate oxidation | L-Lactate + Ubiquinone-8 <=> Pyruvate + ubiquinol(8)
rxn38848 | RXN-5921.c.sorghumexp.DL-CARNITINE_NADP_NADPH | NADPH + O2 + H+ + DL-CARNITINE => H2O + NADP + (CH3)3N + D,L-malic semialdehyde
rxn38849 | RXN-5921.c.sorghumexp.DL-CARNITINE_NAD_NADH | NADH + O2 + H+ + DL-CARNITINE => H2O + NAD + (CH3)3N + D,L-malic semialdehyde
rxn38891 | lactate oxidation | Pyruvate + 2 H+ + 2,3-Dimethyl-5-phytylquinol => L-Lactate + beta-Tocopherol | not balanced as written (CI:2)
rxn38892 | lactate oxidation | L-Lactate + coenzyme-Q7 => Pyruvate + ubiquinol(7)
rxn38893 | lactate oxidation | L-Lactate + Ubiquinone-9 => Pyruvate + ubiquinol(9)
rxn38894 | lactate oxidation | L-Lactate + Ubidecarenone => Pyruvate + ubiquinol(10)
rxn38895 | lactate oxidation | Pyruvate + 2 H+ + 2-Methyl-6-phytylquinol => L-Lactate + delta-Tocopherol | not balanced as written (CI:2)
rxn38896 | lactate oxidation | Pyruvate + 2 H+ + 2,3-Dimethyl-5-phytylquinol => L-Lactate + gamma-Tocopherol | not balanced as written (CI:2)
rxn38897 | lactate oxidation | L-Lactate + Ubiquinone-6 <=> Pyruvate + QH2 | not balanced as written (MI:C:-20/H:-32)
rxn38982 | RXN0-5244.c.chlamyexp.CPD-9717_CPD-9955 | 2 H+ + coenzyme-Q7 => ubiquinol(7) | not balanced as written (CI:-2)
rxn38983 | RXN0-5244.c.chlamyexp.CPD-9956_UBIQUINONE-8 | 2 H+ + Ubiquinone-8 => Ubiquinol-8 | not balanced as written (CI:-2)
rxn38984 | RXN0-5244.c.chlamyexp.CPD-9957_UBIQUINONE-9 | 2 H+ + Ubiquinone-9 => ubiquinol(9) | not balanced as written (CI:-2)
rxn38985 | RXN0-5244.c.chlamyexp.CPD-9958_UBIQUINONE-10 | 2 H+ + Ubidecarenone => ubiquinol(10) | not balanced as written (CI:-2)
rxn38986 | RXN0-5244.c.chlamyexp.UBIQUINOL-30_UBIQUINONE-6 | 2 H+ + Ubiquinone-6 <=> QH2 | not balanced as written (MI:C:-20/H:-32|CI:-2)
rxn38987 | RXN0-5244.c.chlamyexp.UBIQUINOL-8_UBIQUINONE-8 | 2 H+ + Ubiquinone-8 <=> ubiquinol(8) | not balanced as written (CI:-2)
rxn39043 | tetrapeptide L,D-carboxypeptidase | H2O + L-alanine-D-glutamate-meso-2,6-diaminoheptanedioate-D-alanine <=> D-Alanine + L-alanine-D-glutamate-meso-2,6-diaminoheptanedioate | BiGG 4PCP, 4PCPpp; obsolete duplicate of rxn08007
rxn39044 | N-Acetyl-D-glucosamine(anhydrous)N-Acetylmuramyl-tetrapeptide amidase | H2O + N-Acetyl-D-glucosamine(anhydrous)N-Acetylmuramyl-tetrapeptide <=> L-alanine-D-glutamate-meso-2,6-diaminoheptanedioate-D-alanine + N-Acetyl-D-glucosamine(anhydrous)N-Acetylmuramic acid | BiGG AGM4PA, AGM4PApp; not balanced as written (MI:C:1/O:2/R:-1|CI:-1); obsolete duplicate of rxn08076
rxn39045 | N-Acetyl-D-glucosamine(anhydrous)N-Acetylmuramyl-tetrapeptide L,D-carboxypeptidase | H2O + N-Acetyl-D-glucosamine(anhydrous)N-Acetylmuramyl-tetrapeptide <=> D-Alanine + N-Acetyl-D-glucosamine(anhydrous)N-Acetylmuramyl-tripeptide | BiGG AGM4PCP, AGM4PCPpp; not balanced as written (MI:C:1/O:2/R:-1|CI:-1); obsolete duplicate of rxn08077
rxn39058 | ribose 5-phosphate phosphatase | H2O + alpha-D-Ribose 5-phosphate <=> Phosphate + D-Ribose | dG'0 -1.3 +/- 0.5 kcal/mol (eQuilibrator); BiGG R5PP
rxn39061 | 3-hydroxyacyl-thioester dehydratase | 3-hydroxybutanoyl-acp <=> H2O + trans-but-2-enoyl-ACP | BiGG FAS1_1_1, HTD2_1; also called 3-hydroxyacyl-[acyl-carrier-protein] dehydrase; not balanced as written (CPDFORMERROR); obsolete duplicate of rxn12927
rxn39062 | 3-hydroxyacyl-thioester dehydratase | 3-hydroxyhexanoyl-acp <=> H2O + (2E)-Hexenoyl-[acp] | BiGG FAS1_2_1, HTD2_2; also called 3-hydroxyacyl-[acyl-carrier-protein] dehydrase; not balanced as written (CPDFORMERROR); obsolete duplicate of rxn12928
rxn39063 | 3-hydroxyacyl-thioester dehydratase | 3-hydroxydecanoyl-acp <=> H2O + (2E)-Decenoyl-[acp] | BiGG FAS1_4_1, HTD2_4; also called 3-hydroxyacyl-[acyl-carrier-protein] dehydrase; not balanced as written (CPDFORMERROR); obsolete duplicate of rxn12930
rxn39064 | Mitochondrial 3-oxoacyl-[acyl-carrier-protein] reductase | NADPH + H+ + Acetoacetyl-ACP <=> NADP + 3-hydroxybutanoyl-acp | BiGG FAS2_1_2, OAR1_1; also called 3-oxoacyl-[acyl-carrier-protein] reductase; not balanced as written (CPDFORMERROR); obsolete duplicate of rxn12938
rxn39065 | Mitochondrial 3-oxoacyl-[acyl-carrier-protein] reductase | NADPH + H+ + 3-oxodecanoyl-acp <=> NADP + 3-hydroxydecanoyl-acp | BiGG FAS2_4_2, OAR1_4; also called 3-oxoacyl-[acyl-carrier-protein] reductase; not balanced as written (CPDFORMERROR); obsolete duplicate of rxn12941
rxn39066 | Spontaneous conversion | 1-Pyrroline-5-carboxylate => L-Glutamate5-semialdehyde | BiGG U66, U67; not balanced as written (MI:H:-3/O:-1|CI:-1); obsolete duplicate of rxn11220
rxn39067 | 5-formyltetrahydrofolate cyclo-ligase | O2 + ADP + Phosphate + H+ + 5-Methyltetrahydrofolate => 2 H2O + ATP + 10-Formyltetrahydrofolate | BiGG U90, U91; obsolete duplicate of rxn13150
rxn39068 | Glutamyl-tRNA synthetase, cytoplasmic | ATP + L-Glutamate <=> PPi + AMP + L-Glutamyl-tRNA-Glu | BiGG MSE1, YGL245W; also called Glutamyl-tRNA synthetase; Glutamyl-tRNA synthetase,; not balanced as written (MI:C:20/H:27/N:5/O:16/P:2/R:2|CI:-2); obsolete duplicate of rxn13032
rxn39069 | Decaprenyl diphosphate synthase | H+ + 7 Isopentenyldiphosphate + Farnesyldiphosphate <=> 7 PPi + (E,E,E,E,E,E,E,Z,Z) Decaprenyl diphosphate | BiGG DCPDPS
rxn39071 | aldehyde dehydrogenase (2-methylbutanol, NAD), mitochondrial | NADH + H+ + 2-Methylbutanal <=> NAD + 2-methyl-1-butanol | BiGG ALCD22xi, ALCD22xim; also called aldehyde dehydrogenase (2-methylbutanol, NAD); obsolete duplicate of rxn13222
rxn39072 | Ceramide-2 synthase (24C) | Phytosphingosine + tetracosanoyl-CoA  (n-C24:0CoA) <=> CoA + H+ + Ceramide-2 Phytosphingosine:n-C24:0) | BiGG CERS224
rxn39074 | Dolichyl-phosphate-mannose--protein mannosyltransferase, endoplasmic reticular | Dolichyl phosphate D-mannose <=> Dolichyl phosphate + Mannan | BiGG DOLPMMer, PMT1, PMT2, PMT3, PMT4, PMT5; also called Dolichyl-phosphate-mannose--protein mannosyltransferase; Dolichyl-phosphate-mannose--protein mannosyltransferase 1; not balanced as written (MI:C:12/H:21/O:11|CI:-1); obsolete duplicate of rxn09511
rxn39075 | episterol ester hydrolase, yeast-specific (extracellular) | H2O + 0.01 episterol ester, yeast-specific <=> H+ + 0.02 Palmitate + 0.03 ocdca + 0.015 Myristic acid + 0.01 Episterol + 0.655 hexadecenoate + 0.01 hexacosanoate + 0.27 octadecenoate | BiGG EPISTESTH_SC, EPISTESTH_SCe; also called episterol ester hydrolase, yeast-specific; obsolete duplicate of rxn13255
rxn39079 | fatty-acid--CoA ligase (tetradecenoate), peroxisomal | ATP + CoA + H+ + tetradecenoate <=> PPi + AMP + Tetradecenoyl-CoA | BiGG FACOAL141, FACOAL141p; also called fatty-acid--CoA ligase (tetradecenoate); obsolete duplicate of rxn09451
rxn39080 | fatty-acid--CoA ligase (hexadecenoate), peroxisomal | ATP + CoA + H+ + hexadecenoate <=> PPi + AMP + Hexadecenoyl-CoA | BiGG FACOAL161, FACOAL161p; also called fatty-acid--CoA ligase (hexadecenoate); obsolete duplicate of rxn09450
rxn39082 | fecosterol ester hydrolase, yeast-specific (extracellular | H2O + 0.01 fecosterol ester, yeast-specific <=> H+ + 0.02 Palmitate + 0.03 ocdca + 0.01 Fecosterol + 0.015 Myristic acid + 0.655 hexadecenoate + 0.01 hexacosanoate + 0.27 octadecenoate | BiGG FECOSTESTH_SC, FECOSTESTH_SCe; also called fecosterol ester hydrolase, yeast-specific; obsolete duplicate of rxn13288
rxn39083 | Glycolipid 1,6-alpha-D-mannosyltransferase, Golgi apparatus | GDP-mannose + alpha-D-mannosyl-beta-D-mannosyl-diacylchitobiosyldiphosphodolichol <=> GDP + H+ + (alpha-D-mannosyl)2-beta-D-mannosyl-diacetylchitobiosyldiphosphodolichol | BiGG G16MTg, KRE2, KTR1, KTR2, KTR3, KTR4; also called Glycolipid 1,6-alpha-D-mannosyltransferase; Glycolipid 2-alpha-mannosyltransferase; obsolete duplicate of rxn09506
rxn39084 | glycine-cleavage system (lipoamide) irreversible, mitochondrial | Tetrahydrofolate + S-aminomethyldihydrolipoamide <=> NH3 + 5-10-Methylenetetrahydrofolate + Dihydrolipoamide | BiGG GCC2, GCC2bim; also called glycine-cleavage system (lipoamide) irreversible; obsolete duplicate of rxn09498
rxn39087 | phosphatidylinositol 4-kinase, nuclear, yeast-specifc | ATP + 0.01 Phosphatidylinositol <=> ADP + H+ + 0.01 phosphatidyl-1D-myo-4-inositol, yeast specific | BiGG PIN4Kn_SC; also called phosphatidylinositol 4-kinase, yeast-specifc; not balanced as written (MI:H:1/O:-2.970/P:-0.990|CI:1.990)
rxn39088 | phosphatidylserine decarboxylase, yeast-specific, vacuolar | H+ + 0.01 ps_BS <=> CO2 + 0.01 psetha_BS | BiGG PSERDm_SC, PSERDv_SC; also called phosphatidylserine decarboxylase, yeast-specific; not balanced as written (CPDFORMERROR); obsolete duplicate of rxn30425
rxn39089 | phosphatidylserine synthase, yeast-specific, mitochondrial | L-Serine + 0.01 cdpdag_BS <=> CMP + H+ + 0.01 ps_BS | BiGG PSERSm_SC; also called phosphatidylserine synthase, yeast-specific; not balanced as written (CPDFORMERROR)
rxn39090 | sphingoid base-phosphate phosphatase (phytosphingosine 1-phosphate), endoplasmic reticulum | H2O + Phytosphingosine 1-phosphate <=> Phosphate + H+ + Phytosphingosine | BiGG LCB3_2, SBPP2, SBPP2er, YSR3_2; also called Sphingosine-1-phosphate phosphatase 1; sphingoid base-phosphate phosphatase (phytosphingosine 1-phosphate); obsolete duplicate of rxn09579
rxn39091 | thiamin diphosphatase, extracellular | 2 H2O + TPP => 2 Phosphate + 2 H+ + Thiamin | dG'0 -14.6 +/- 0.7 kcal/mol (eQuilibrator); BiGG THMDP, THMDPe; also called thiamin diphosphatase; obsolete duplicate of rxn09632
rxn39094 | DMK-RXN | 1-4-Dihydroxy-2-naphthoate + Farnesylfarnesylgeraniol => CO2 + PPi + H+ + 2-Demethylmenaquinone 8 | BiGG DHNAOT; also called 1,4-dihydroxy-2-naphthoate octaprenyltransferase; not balanced as written (CI:2); obsolete duplicate of rxn10093